SCT (Homo sapiens): relations recorded in Comparative Toxicogenomics Database
Pathway Commons computed the links between genes from records about chemicals. Many just mean that two genes share a chemical or a treatment in the cited papers.

SCT catalyses a step that follows the step catalysed by CALY [PMID 16168596, 30753204]; CAT [PMID 11435997, 16168596]; CYP2D6 [PMID 16168596, 26763401]; DISC1 [PMID 16168596, 26754951]; GDNF [PMID 12213621, 16168596]; HMOX1 [PMID 16168596, 18799798]; SLC18A2 [PMID 16168596, 18533268, 29908239]; SLC22A3 [PMID 9830022, 16168596, 20858707]; SLC29A4 [PMID 16168596, 20858707]; SLC6A3 [PMID 11719704, 16005927, 16168596, 17250655, 18614672, 19032594 and 6 more]; SNCA [PMID 16168596, 17131421, 19032594, 22319455, 27026137]; TNF [PMID 14999072, 16168596]; TRAP1 [PMID 16168596, 22319455]; VDR [PMID 16168596, 27450565].
SCT changes the state of ALG2 [PMID 1220513, 18997320]; ALOX5 [PMID 1220513, 7577949]; ALPP [PMID 1220513, 16815919]; ANXA5 [PMID 1220513, 11578147, 16076491]; AOC1 [PMID 1220513, 12072962]; BID [PMID 1220513, 19284563]; CALM1 [PMID 1220513, 15381065, 15628869]; CAPN1 [PMID 1220513, 31398423]; CASR [PMID 1220513]; CDK5R1 [PMID 1220513, 18242949]; CP [PMID 1220513, 17242517]; F8 [PMID 1220513, 11513607]; GABBR1 [PMID 1220513, 15627515]; GABBR2 [PMID 1220513, 15627515]; GAST [PMID 1220513, 9277405]; IL1B [PMID 1220513, 21320518]; IL2 [PMID 1220513, 21320518]; ITGB1BP2 [PMID 1220513, 23184943]; ITIH1 [PMID 1220513, 16768462]; ITIH2 [PMID 1220513, 16768462]; MARCO [PMID 1220513, 18836211]; MGP [PMID 1220513, 18369157]; MMP2 [PMID 1220513, 22314268]; MMP9 [PMID 1220513, 22314268]; OCLN [PMID 1220513, 11054866].
SCT changes the state of PCDH19 [PMID 1220513, 18469813]; PRL [PMID 1220513, 6197504]; PRLR [PMID 1220513, 6197504]; PRSS1; PTK2 [PMID 1220513, 10640419, 11054866, 29803841]; RYR1 [PMID 1220513, 15381065, 15628869]; S100A13 [PMID 1220513, 16766622]; S100A2 [PMID 1220513, 17239974]; S100A8 [PMID 1220513, 17050004]; S100A9 [PMID 1220513, 17050004]; SOD1 [PMID 1220513]; SUGT1 [PMID 1220513, 23184943]; TJP1 [PMID 1220513, 11054866]; TNFAIP6 [PMID 1220513, 16768462]; TNNC1 [PMID 1220513, 18212018]; UMOD [PMID 1220513, 35263610]; WNT5A [PMID 1220513, 24658506].
SCT controls consumption of dopamine [PMID 16168596].
SCT controls production of Ca ++ [PMID 1220513]; homovanillic acid [PMID 16168596]; sapropterin [PMID 16168596].
SCT has its expression controlled by CDK1 [PMID 16888198]; PPARA [PMID 19710929].
SCT is affected by 4,4'-diisothiocyano-trans-stilbene-2,2'-disulfonic acid [PMID 10880878]; 5-Nitro-2-(3-phenylpropylamino)benzoic acid [PMID 10880878]; Arsenic Trioxide [PMID 15761015]; Benzamil [PMID 10880878]; N-[2-(4-bromocinnamylamino)ethyl]isoquinoline-5-sulfonamide [PMID 10880878]; Resveratrol [PMID 23557933]; all-trans-retinoic acid [PMID 16888198]; bisphenol A [PMID 25181051, 33476716, 33670352, 34585602]; cisplatin [PMID 27392435]; copper(II) sulfate [PMID 19549813]; paracetamol [PMID 22230336]; pirinixic acid [PMID 19710929]; triclosan [PMID 30510588]; valproic acid [PMID 29154799].